# NLRP1b inflammasome, allele-1 variant
Organism: Mus musculus
Complex Portal accession: CPX-4261
Also called: CASP1-NALP1 inflammasome; CASP1-NLRP1 inflammasome; NALP1 inflammasome (ASC independent); NALP1 inflammasome; NLRP1 inflammasome; NALP1b inflammasome

A pro-inflammatory thiol protease complex that is activated in response to pathogen infections and toxins such as anthrax lethal toxin and T. gondii infection and ATP depletion. Primarily acts in monocytes and macrophages. Activating platform for Caspase-1 (CPX-4242) through proximity-induced self-cleavage in an ATP-dependent reaction. Activated Caspase-1 cleaves interleukins 1beta (Il1b, P10749) and Il18 (P70380) releasing the mature cytokines which are involved in a variety of inflammatory processes and is also involved in pyroptosis of macrophages, a special case of cell death, associated with infection by intracellular pathogens where it cleaves Gsdmdc1 (Q9D8T2). It belongs to the family of Inflammasomes that includes NLRP3 inflammasome (CPX-4241), NLRC4 inflammasome, AIM2 inflammasome (CPX-4243) and Pyrin inflammasome (CPX-4244).

Properties: The NLRP1b inflammasome is a multimeric protein complexes that comprises nucleator (Nlrp1b) and effector (zymogen procaspase-1) subunits. Nlrp1b belongs to the family of Nod-like receptors (NLRs), which constitutes 22 members in humans and 34 in mice. Three tandem Nrlp1 paralogs exist in mice, Nrlp1a (Q2LKU9), Nrlp1b and Nrlp1c. Nlrp1c appears to be a pseudogene and Nlrp1b has five allele variants (Q2LKW6, A1Z198, Q2LKV5, Q2LKV2 and Q0GKD5). It is unclear whether allele-4 is able to promote inflammasome assembly. The FIIND (domain with function to find) region in Nlrp1b is involved in homomerization and autocatalytic cleavage in this region occurs constitutively, prior to activation signals. Once cleaved, N- and C-terminal products remain associated. Nlrp1b oligomerizes via its NACHT domain and binds procaspase-1 via CARD-CARD interactions. Human NLRP1 inflammasome (CPX-4082) exists either as PYCARD (ASC, Q9ULZ3 )-dependent complex and as PYCARD (ASC)-independent complex, displaying higher catalytic activity in presence of PYCARD (ASC). In the human NLRP1 inflammasome, NLRP1 (Q9C000) binds the pyrin domain (PYD) of the subunit Pycard (ASC) with its N-terminal PYD which is absent in mouse Nlrp1b. In turn, PYCARD (ASC) links procaspase-1 (P29466) to the complex via CARD-CARD interactions. Sufficient evidence confirming the existence of a ASC-dependent NLRP1b inflammasome in mice is not available.

Gene Ontology: pyroptosis (GO:0070269); positive regulation of inflammatory response (GO:0050729); cysteine-type endopeptidase activity (GO:0004197); NLRP1 inflammasome complex (GO:0072558); cytoplasm (GO:0005737); positive regulation of interleukin-1 beta production (GO:0032731); pattern recognition receptor signaling pathway (GO:0002221); endopeptidase activator activity (GO:0061133)

Components:
- Casp1 (Caspase-1, UniProt P29452)
- Nlrp1b (NACHT, LRR and PYD domains-containing protein 1b allele 1, UniProt Q2LKW6)

EC: 3.4.22.36
Evidence: biological system reconstruction evidence based on inference from background scientific knowledge used in manual assertion (ECO:0005547)
References: PMID 28263976, PMID 29196474, PMID 25879281